A human signalling or metabolic network element (an asterisk marks a variant)

[Definition]
Ca2+(cyto) -> CALM == CN -> NFAT

[Steps]
Step 1: Ca2+(cyto) (Calcium cation) activates CALM (CALM1, CALM2, CALM3).
Step 2: CALM forms a complex with CN ((PPP3CA, PPP3CB, PPP3CC)+(PPP3R1, PPP3R2)).
Step 3: CN activates NFAT (NFATC1, NFATC2, NFATC3, NFATC4).

[Metabolites]
Calcium cation (C00076)

[Genes]
CALM1; calmodulin 1 (GeneID 801)
CALM2; calmodulin 2 (GeneID 805)
CALM3; calmodulin 3 (GeneID 808)
PPP3CA; protein phosphatase 3 catalytic subunit alpha (GeneID 5530)
PPP3CB; protein phosphatase 3 catalytic subunit beta (GeneID 5532)
PPP3CC; protein phosphatase 3 catalytic subunit gamma (GeneID 5533)
PPP3R1; protein phosphatase 3 regulatory subunit B, alpha (GeneID 5534)
PPP3R2; protein phosphatase 3 regulatory subunit B, beta (GeneID 5535)
NFATC1; nuclear factor of activated T cells 1 (GeneID 4772)
NFATC2; nuclear factor of activated T cells 2 (GeneID 4773)
NFATC3; nuclear factor of activated T cells 3 (GeneID 4775)
NFATC4; nuclear factor of activated T cells 4 (GeneID 4776)

This network is Ca2+/CAM-CN signaling pathway.
KEGG network element N01647, Homo sapiens
Type: Reference

[Network maps]
Calcium signaling (nt06528)

[Pathways]
Calcium signaling pathway (hsa04020)

[References]
Berridge MJ. Calcium signalling remodelling and disease. Biochem Soc Trans 40:297-309 (2012) doi:10.1042/BST20110766
Park YJ et al. The Role of Calcium-Calcineurin-NFAT Signaling Pathway in Health and Autoimmune Diseases. Front Immunol 11:195 (2020) doi:10.3389/fimmu.2020.00195
